# prostate cancer

Organism: Homo sapiens
Source: PhosphoSitePlus disease-associated sites

Proteins with increased modification (15):
- TLN1 (talin 1): S425-p increased (promotes bone metastasis); PMID 24793790
- RUNX2 (RUNX family transcription factor 2): S312-p increased; PMID 25867060
- CALD1 (caldesmon 1): S789-p increased; PMID 22197205
- PTK2 (protein tyrosine kinase 2): Y861-p increased (correlates with decreased survival); PMID 25868388
- PIK3R1 (phosphoinositide-3-kinase regulatory subunit 1): K513-ub increased; K519-ub increased; PMID 28676490
- CREB1 (cAMP responsive element binding protein 1): S129-p increased (high in the low grade (well differentiated) and decreased in high grade (poorly differentiated) prostate cancer); S133-p increased (high in the low grade (well differentiated) and decreased in high grade (poorly differentiated) prostate cancer); PMID 12900420
- EIF4E (eukaryotic translation initiation factor 4E): S209-p increased (hormone refractory human prostate cancer); PMID 20679199
- DBN1 (drebrin 1): S142-p increased; PMID 28319065
- ARHGEF2 (Rho/Rac guanine nucleotide exchange factor 2): S885-p increased; PMID 20406887
- SQSTM1 (sequestosome 1): S272-p increased; T269-p increased; PMID 26279575
- SRC (SRC proto-oncogene, non-receptor tyrosine kinase): Y419-p increased (phosphorylated Src and AR higher in hormone-refractory prostate cancers than hormone-sensitive ones.); PMID 17045208
- H3C1 (H3 clustered histone 1): T11-p increased; PMID 18066052
- WWOX (WW domain containing oxidoreductase): Y33-p increased; PMID 15580310
- STAT3 (signal transducer and activator of transcription 3): Y705-p increased; S727-p increased; PMID 19147545, 18829527
- TNK2 (tyrosine kinase non receptor 2): Y284-p increased (correlates positively with disease progression and negatively with survival of patients); PMID 20623637

Proteins with decreased modification (1):
- CTNNB1 (catenin beta 1): T120-p decreased; PMID 22511927

Proteins with changes both ways (1):
- AR (androgen receptor): S310-p increased; S16-p increased; S651-p increased; S426-p increased; S258-p increased; S96-p increased; S83-p increased; Y535-p increased (phosphorylated Src and AR higher in hormone-refractory prostate cancers than hormone-sensitive ones.); S83-p increased (xenografts); S792-p decreased (high expression correlates with increased patient survival time from disease recurrence); S310-p decreased (high levels associated with greater patient survival time); PMID 12015328, 17045208, 21799006, 23945560

Proteins with other changes (1):
- NKX3-1 (NK3 homeobox 1): S48-p decreased; mutation of site (polymorphism disturbs PKC consensus motif); PMID 11980664
